SynGO synapse annotation of Erc1
Organism: Mus musculus
Type: Gene Ontology causal activity model
Rationale: Liu et.al. provides multiple lines of evidence that ELKS proteins control action potential-evoked calcium influx in inhibitory presynaptic terminals. -In presynaptic calcium imaging, ELKS DKO shows a reduction in AP-induced calcium entry (Figure 8). -ELKS DKO displays a reduction in AP-induced vesicle fusion as measured with electrophysiology (Figure 5). Release has a reduced sensitivity to Ca2+ (EC50) without affecting the cooperativity. This is in line with a defect in calcium entry, and not the calcium sensor of the release machinery. -There is no defect in the synaptic localization of calcium channels, as shown with immunocytochemistry (figure 9). Taken together, these data show that ELKS proteins control the opening of calcium channels. Since this study has been performed in ELKS1/2 double knockouts, the exact contribution of ELKS1 or ELKS2 is currently unknown. 12/4/2017 Pim - These studies show that ELKS1 (in genetic interaction with ELKS2) regulate the activity of VGCC's in the presynapse. 13/4/2017 Pim - Effect on SV release synapse type related. In inhibitory synapses (this annotation) ELKS influences SV release via an indirect mechanism, whereas in excitatory synapses ELKS regulates SV priming (see ticket #331).. Experimental description: Primary mouse hippocampal cultures from newborn pups were generated as previously described (Ho et al., 2006; Kaeser et al., 2008; Kaeser et al., 2009; Kaeser et al., 2011).

Annotated activities:
1. activity of Erc1 [cell-based assay, confocal microscopy, knockout, patch-clamp recording, wide-field fluorescence microscopy: PMID 25209271]
   part of: regulation of calcium-dependent activation of synaptic vesicle fusion (occurs in GABA-ergic synapse (part of hippocampal formation)) [PMID 25209271]

Gene products: Erc1